Reaction: H2O + Bradykinin <-> L-Arginine + des-Arg9-bradykinin (SABIO-RK)
MetaNetX Reaction: MNXR131239

Homo sapiens: Xaa-Pro aminopeptidase (EC 3.4.11.9).
  Bradykinin + H2O => des-Arg9-bradykinin + L-Arginine; rate law Michaelis-Menten; recombinant; pH 7.5, 37 °C; kcat/Km(Bradykinin) 6.5e+04 M^-1 s^-1, Km(Bradykinin) 0.00017 ± 2e-05 M, kcat 11 ± 2 s^-1, concentration(Bradykinin) 2e-05 to 0.0012 M, concentration(Mn2+) 0.0005 M
  Bradykinin + H2O => L-Arginine + des-Arg9-bradykinin; rate law Michaelis-Menten; recombinant; pH 7.5, 37 °C; Km(Mn2+) 2.2e-06 ± 2e-07 M, concentration(Mn2+) 1e-06 to 0.0004 M
Homo sapiens: carboxypeptidase M (EC 3.4.17.12), CPM (P14384). Source: Human carboxypeptidase M. Purification and characterization of a membrane-bound carboxypeptidase that cleaves peptide hormones (PMID 2914904).
  Bradykinin + H2O => L-Arginine + des-Arg9-bradykinin; tissue placenta; rate law Michaelis-Menten; pH 7, 37 °C; kcat/Km(Bradykinin) 1.533e+05 M^-1 s^-1, kcat 2.45 s^-1, Km(Bradykinin) 1.6e-05 M, concentration(Bradykinin) 5e-07 to 0.001 M, concentration(unknown compound) 5e-05 to 0.0002 mg/ml
Also curated for: Homo sapiens EC 3.4.11.9 Xaa-Pro aminopeptidase (PMID 29351301).